Causal activity model. Organism: Xenopus tropicalis.

1. activity of fgfr4 [PMID 30564136]
   is causally upstream of or within left/right pattern formation [PMID 30564136]

Gene products: fgfr4

Model: XB-ART-55550: Candidate Heterotaxy Gene FGFR4 Is Essential for Patterning of the Left-Right Organizer in Xenopus. PMID:30564136